A drug

[Properties]
- Formula: C12H19NO3. CH4SO3
- Exact mass: 321.1246
- Mol weight: 321.39

[Efficacy]
- Bronchodilator, beta2-Adrenergic receptor agonist

[Targets]
- ADRB2

[Pathways of the targets]
- cAMP signaling pathway (hsa04024)
- Neuroactive ligand-receptor interaction (hsa04080)

[Class]
- Cardiovascular agent
- DG01456  Adrenergic receptor agonist
- DG01455  beta-Adrenergic receptor agonist
- DG01452  beta2-Adrenergic receptor agonist
- DG01951  Catecholamine adrenergic receptor agonist

The drug described above: Colterol mesylate (USAN)
KEGG drug D03587

[Classification]
- Drug groups > Cardiovascular agent > DG01456  Adrenergic receptor agonist > DG01455  beta-Adrenergic receptor agonist > DG01452  beta2-Adrenergic receptor agonist
- Drug groups > Cardiovascular agent > DG01951  Catecholamine adrenergic receptor agonist
- Target-based classification of drugs > G Protein-coupled receptors > Rhodopsin family > Adrenaline > ADRB2

[Comment]
- Phenethylamine derivative

[Cross-references]
- CAS: 17605-73-1
- PubChem: 47205866
- LigandBox: D03587
- J-GLOBAL: J365.038C
